Organism: Homo sapiens
Source: DisGeNet, disease

Members (26):
1. AMN, APOA1, CALCA, CASP3, CASP8, CASP9, CAT, COL2A1, CXCL8, GSR, IL11, IL6, INS, KNG1, MAP2K6, OXT, POMC, PTGS2, PTHLH, SLC9A1, SLC9A2, SLC9A3, STAT6, TAC1, TNF, VIP

Category: Edema